neuropeptide W
KEGG ortholog K23141
Symbol: NPW

[Pathways]
  Neuroactive ligand-receptor interaction (map04080)

[Genes in model organisms]
  Homo sapiens (human): NPW
  Mus musculus (house mouse): Npw
  Rattus norvegicus (rat): Npw
